Relations of Homo sapiens DNAJC10 in Comparative Toxicogenomics Database, through Pathway Commons

DNAJC10 is affected by 17beta-hydroxy-5alpha-androstan-3-one [PMID 29581250]; 2,2',4,4'-Tetrabromodiphenyl ether [PMID 31675489]; 2,3,7,8-tetrachlorodibenzodioxine [PMID 17101203, 33387578]; 2,4,6-tribromophenol [PMID 31675489]; 2,4-dibromophenyl 2,4,6-tribromophenyl ether [PMID 31675489]; 3,3',5,5'-tetrabromobisphenol A [PMID 31675489]; 4-hydroxyphenyl retinamide [PMID 17353921, 28973697]; Arsenic Trioxide [PMID 25419056]; Bisphenol B [PMID 34186270]; CH-223191 [PMID 28655636]; Gold [PMID 25523186]; L-ascorbic acid [PMID 17353921]; N(alpha)-methyl-L-tryptophan [PMID 31054353]; Resveratrol [PMID 23557933]; T-2 toxin [PMID 31863870]; aflatoxin B1 [PMID 20106945]; aflatoxin M1 [PMID 30928695]; aristolochic acid A [PMID 33212167]; atazanavir sulfate [PMID 32152650]; azaspiracid [PMID 28939011]; benzo[a]pyrene [PMID 33278487]; benzo[a]pyrene diol epoxide I [PMID 20018196]; bisphenol A [PMID 21786754, 25181051, 30903817, 31601247, 31675489]; bisphenol F [PMID 34186270]; cadmium atom [PMID 35301059, 37325564].
DNAJC10 is affected by carbamazepine [PMID 24752500]; chenodeoxycholic acid [PMID 32152650, 33819548]; clorgyline [PMID 19691856]; cobalt dichloride [PMID 19320972, 19376846]; copper(II) sulfate [PMID 19549813]; cyclosporin A [PMID 20106945, 21632981, 25562108, 27344345, 27989131, 32152650]; decabromodiphenyl ether [PMID 31675489]; deoxycholic acid [PMID 32152650, 33819548]; diclofenac [PMID 24752500]; dicrotophos [PMID 28302478]; dinophysistoxin 1 [PMID 28939011]; ethyl methanesulfonate [PMID 23649840]; formaldehyde [PMID 23649840]; glycochenodeoxycholic acid [PMID 32152650, 33819548]; glycocholic acid [PMID 32152650, 33819548]; glycodeoxycholic acid [PMID 32152650, 33819548]; ivermectin [PMID 32959892]; methyl methanesulfonate [PMID 23649840]; methylmercury chloride [PMID 23179753, 27188386, 28001369]; nefazodone [PMID 32152650]; okadaic acid [PMID 28939011]; paracetamol [PMID 33819548]; sodium arsenite [PMID 34032870]; tartrazine [PMID 33819548]; thapsigargin [PMID 17353921, 29453283].
DNAJC10 is affected by triclosan [PMID 33819548]; tunicamycin [PMID 29453283]; valproic acid [PMID 23179753, 29154799].